Possible Homo sapiens genes, matched automatically to the figure's text: GSK3B, TOPBP1, ATR

Caption: In response to gemcitabine-induced DNA replication stress, TopBP1/ATR/ATRIP (not shown) complexes are recruited to stalled replication forks where ATR can fully activate Chk1 leading to cell cycle arrest and DNA repair. In the presence of 9-ING-41, TopBP1 protein levels are destabilized thus abrogating the full activation of ATR leading to reduced Chk1 phosphorylation and ultimately impaired cell cycle arrest and likely DNA repair. Circle with red P indicates phosphorylation. Dashed rectangle with red X indicates TopBP1 degradation.
Paper: Glycogen Synthase Kinase-3 Inhibition Sensitizes Pancreatic Cancer Cells to Chemotherapy by Abrogating the TopBP1/ATR-Mediated DNA Damage Response. Li Ding, et al. Clin Cancer Res. ;25(21):6452-6462. PMC6825568, F7
Pathway figure: Glycogen Synthase Kinase-3 Inhibition Sensitizes Pancreatic Cancer Cells to Chemotherapy by Abrogating the TopBP1/ATR-Mediated DNA Damage Response
